Category: Cruveilhier-Baumgarten Syndrome
Organism: Homo sapiens
Source: DisGeNet, disease

Members (4):
- AVP, DGUOK, NOS3, VEGFA